One subsystem of papla-GEM, a genome-scale metabolic model of Papiliotrema laurentii: 1 reaction and 2 genes.

1. fatty acid oxidation (C18:2)
   octadec-9-ynoyl-CoA + 8 CoA + 8 H2O + 8 NAD + 6 oxygen => 9 acetyl-CoA + 8 H+ + 6 hydrogen peroxide + 8 NADH  (peroxisome)
   Genes: PAPLA_02012 or PAPLA_02013

Subsystem: Fatty acid degradation (peroxisome)